# PATL1, patellin-1 (Arabidopsis thaliana)

Lipid-related gene in the LIPID MAPS Proteome Database (LMP010739). Gene ID 843546. UniProt Q56WK6.

Synonyms: PATELLIN 1; PATL1; T9N14.1; T9N14_1
Summary: novel cell-plate-associated protein that is related in sequence to proteins involved in membrane trafficking in other eukaryotes
Function: Carrier protein that may be involved in membrane- trafficking events associated with cell plate formation during cytokinesis. Binds to some hydrophobic molecules and promotes their transfer between the different cellular sites. Binds to phosphoinositides with a preference for PtdIns(5)P, PtdIns(4,5)P2 and PtdIns(3)P. {ECO:0000269 PubMed:15466235}.
Ptm: Ubiquitinated. {ECO:0000269 PubMed:19292762}.
Similarity: Belongs to the patellin family. {ECO:0000305}.
Similarity: Contains 1 CRAL-TRIO domain. {ECO:0000255 PROSITE- ProRule:PRU00056}.
Similarity: Contains 1 GOLD domain. {ECO:0000255 PROSITE- ProRule:PRU00096}.
Subcellular Location: Membrane {ECO:0000269 PubMed:15466235}. Cytoplasm {ECO:0000269 PubMed:15466235}. Note=Mainly membrane- associated. Also cytoplasmic. Cell plate during cell division.
Subunit: Interacts with the deubiquitinating enzyme AMSH3. {ECO:0000269 PubMed:20543027}.
Tissue Specificity: Expressed ubiquitously with higher levels in expanding roots and leaves (at protein level). {ECO:0000269 PubMed:15466235}.
GO function: lipid binding (IEA); protease binding (IPI)
GO process: cell cycle (IEA); cell division (IEA); pollen tube growth (IEP); transport (IEA)
GO component: apoplast (IDA); chloroplast (IDA); Golgi apparatus (IDA); integral component of membrane (IEA); membrane (IDA); plasma membrane (IDA); plasmodesma (IDA); vacuole (IDA)
Domains: CRAL-TRIO domain; CRAL/TRIO, N-terminal domain; GOLD